Organism: Homo sapiens
Assembly: Heterohexamer

Components:
1. the complex Interferon gamma complex (CPX-6024), 1 copy
2. IFNGR1 (Interferon gamma receptor 1, UniProt P15260), 2 copies
3. IFNGR2 (Interferon gamma receptor 2, UniProt P38484), 2 copies

All protein subunits: IFNG, IFNGR1, IFNGR2
PDB structures: 6E3L
Evidence: physical interaction evidence used in manual assertion (ECO:0000353); wwpdb:6E3K
References: PMID 30814731, PMID 15864272

Complex: Interferon gamma receptor-ligand complex
Complex Portal accession: CPX-6015
Also called: Type II interferon receptor-ligand complex; IFNGR complex; Type II IFN receptor-ligand complex

Receptor-ligand complex whose formation is triggered in response to infectious agents to engage downstream signalling pathways that activate immune responses. Following complex assembly JAK1 (P23458) and JAK2 (O60674) are activated by reciprocal transphosphorylation. Subsequently, they phosphorylate several tyrosine residues in the membrane-distal, intracellular domains of IFNGR1 and IFNGR2, which, in turn, recruit further effector proteins that propagate downstream signalling.

Properties: There are three different types of IFNs (I-III). Type II IFN (IFNG) is an antiparallel homodimer exhibiting a two-fold axis of symmetry. It binds two IFNGR1 receptor chains, assembling a complex that is stabilized by two IFNGR2 chains.

Gene Ontology: cellular response to virus (GO:0098586); protein tyrosine kinase activity (GO:0004713); interferon-gamma receptor activity (GO:0004906); interferon-gamma-mediated signaling pathway (GO:0060333)